Organism: Homo sapiens

Regulation collected from pathway and interaction resources:
ATM (Serine-protein kinase ATM) activates [this gene product] [ACSN, HINT, HPRD, HPRD-phos, NetworKIN, PhosphoPoint, PhosphoSite, REACH, SIGNOR, SPIKE, Sparser, dbPTM, iPTMnet, phosphoELM; PMID 11877377, 12607003, 15459660, 15964794, 16163361, 17303408, 23847781, 11877376, 15302935, 18077418, 18452278, 18669648, 20068231, 9789013, 16906133, 17570479, 26673124, 29988990, 33627431, 14657349, 17525332, 19690332]
ATR (Serine/threonine-protein kinase ATR) activates [this gene product] [ACSN, HPRD, PhosphoSite, SPIKE, dbPTM, iPTMnet, phosphoELM; PMID 11877377, 15459660, 15798197, 17102137, 17116885, 17296725, 17384638, 17582221, 18677104, 19282663, 19622404, 19793801, 11877376, 17526493, 18442975, 18832153, 21908846, 16087684, 18077418, 14657349, 17525332]
BUB1 (Mitotic checkpoint serine/threonine-protein kinase BUB1) activates [this gene product] [ACSN, SPIKE; PMID 10477750, 11402067, 11535616, 12640463, 15024386, 15279786, 15592459, 17303408, 17376779, 17498870, 17660363, 18022367, 18590585, 19154723, 19182530, 19503101, 7575488, 8824189, 9790499, 15604152]
ESPL1 (Separin) activates (majority of sources) or inhibits [this gene product] [ACSN, SPIKE, Wang; PMID 12297314, 17604273, 19342897, 19758559, 20144767, 11146641]
PRKDC (DNA-dependent protein kinase catalytic subunit) acts on [this gene product] [NetworKIN, SPIKE; PMID 17570479, 18157161]
MET (Hepatocyte growth factor receptor) acts on [this gene product] [HPRD, PhosphoPoint; PMID 15546961]
PLK1 (Serine/threonine-protein kinase PLK1) inhibits (majority of sources) or activates [this gene product] [SPIKE, Wang; PMID 11970886]
PPM1D (Protein phosphatase 1D) inhibits [this gene product] [SPIKE; PMID 17939684]
E2F4 (Transcription factor E2F4) regulates transcription of [this gene product] [ENCODE-proximal, HTRIdb, PAZAR, ReMap, DoRothEA confidence B; PMID 17531812]
E2F6 (Transcription factor E2F6) represses transcription of [this gene product] [ExTRI, NTNU.Curated; PMID 23880518]
hsa-let-7e-5p targets the mRNA of [this gene product] [miRTarBase, miRecords; PMID 15131085]
Phosphorylation at Ser957 by ATM [HPRD, KEA, PhosphoSite, REACH, SIGNOR, Sparser, dbPTM, phosphoELM; PMID 15302935, 18077418, 18452278, 18669648, 20068231, 11877377, 16906133, 17570479, 9789013, 26673124, 29988990, 33627431, 17525332, 19690332]; ATR [HPRD, PhosphoSite, phosphoELM]
Phosphorylation at Ser966 by ATM [HPRD, KEA, PhosphoSite, REACH, SIGNOR, dbPTM, phosphoELM; PMID 11877377, 18077418, 18452278, 18669648, 20068231, 9789013, 17570479, 11877376, 33627431, 14657349, 17525332]; ATR [PhosphoSite, dbPTM; PMID 11877377, 14657349, 17525332]
Binding partners, no direction known: ATG2A [SPIKE; PMID 20562859]; BECN1 [SPIKE; PMID 20562859]; BRCA1 [HPRD, SPIKE; PMID 11877377, 16713569]; CDCA5 [HINT, IntAct; PMID 22885700, 23242214, 26496610, 33961781, 35271311]; MCM6 [HPRD, SPIKE; PMID 16438930, 17145710]; MCM7 [HPRD, IntAct, SPIKE; PMID 16438930, 17145710]; MDC1 [HPRD, SPIKE; PMID 12607005, 17145710]; POLA1 [HPRD, SPIKE; PMID 16438930, 17145710]; RAD21 [BioGRID, HINT, HPRD, InnateDB, IntAct, Lit-BM-17, SPIKE, Wang; PMID 19308699, 10931856, 17112726, 17113138, 20818333, 22145905, 22885700, 23242214, 26496610, 32409525, 33961781, 35271311, 37536339, 11590136, 15737063, 21043528, 17145710]; RFC1 [HPRD, SPIKE; PMID 16438930, 17145710]; SMC3 [HINT, HPRD, IntAct, SPIKE, Wang; PMID 11076961, 17112726, 17113138, 17349791, 18832153, 21111234, 22885700, 23242214, 26496610, 32409525, 35271311, 37536339, 9789013, 30021884, 17145710]; STAG1 [HINT, SPIKE, Wang; PMID 17112726, 17113138, 26496610, 29867216, 32409525, 35271311, 17145710]; STAG2 [HINT, IntAct, SPIKE, Wang; PMID 17112726, 17113138, 19629043, 23242214, 26496610, 29263825, 29867216, 35271311, 17145710]; WAPL [HINT, SPIKE; PMID 17112726, 17113138, 23242214, 26496610, 35271311, 17145710]

Intercellular roles and location: intracellular

Target: SMC1A
Identifier: Q14683
Protein name: Structural maintenance of chromosomes protein 1A